# Saikosaponin BK1
KEGG compound C08976

## Properties
* Formula: C48H78O17
* Exact mass: 926.5239
* Mol weight: 927.12

## Classification
* Phytochemical compounds > Terpenoids > Triterpenoids (C30) > Dammarenes

## Cross-references
* CAS: 110352-77-7
* PubChem: 11168
* KNApSAcK: C00003549
* NIKKAJI: J2.767.656A
